MNXR152839: Acyl CoA oxidase hexadecanoyl CoA peroxisomal

Reaction: (2E)-hexadecenoyl-CoA (MNXM1104633) + H2O2 (MNXM732620) = hexadecanoyl-CoA (MNXM1106160) + O2 (MNXM735438)
Mass and charge balanced.
Compounds:
- (2E)-hexadecenoyl-CoA (MNXM1104633; chebi:61526), C37H60N7O17P3S, charge -4, SMILES CCCCCCCCCCCCC/C=C/C(=O)SCCNC(=O)CCNC(=O)[C@H](O)C(C)(C)COP(=O)([O-])OP(=O)([O-])OC[C@H]1O[C@@H](N2C=NC3=C2N=CN=C3N)[C@H](O)[C@@H]1OP(=O)([O-])[O-]
- H2O2 (MNXM732620; chebi:16240), H2O2, charge 0, SMILES [H]OO[H]
- hexadecanoyl-CoA (MNXM1106160; chebi:57379), C37H62N7O17P3S, charge -4, SMILES CCCCCCCCCCCCCCCC(=O)SCCNC(=O)CCNC(=O)[C@H](O)C(C)(C)COP(=O)([O-])OP(=O)([O-])OC[C@H]1O[C@@H](N2C=NC3=C2N=CN=C3N)[C@H](O)[C@@H]1OP(=O)([O-])[O-]
- O2 (MNXM735438; chebi:15379), O2, charge 0, SMILES O=O
EC numbers: 1.3.3.6 (acyl-CoA oxidase)

The same reaction in each source database:
- BiGG ACOAO7p (Acyl CoA oxidase hexadecanoyl CoA peroxisomal): Hydrogen peroxide + Trans-Hexadec-2-enoyl-CoA = O2 O2 + Palmitoyl-CoA (n-C16:0CoA)
- Rhea 40167: hexadecanoyl-CoA + O2 = (2E)-hexadecenoyl-CoA + H2O2
- SABIO-RK 6538: O2 + Palmitoyl-CoA = H2O2 + trans-Hexadec-2-enoyl-CoA
- ModelSEED rxn09476 (acyl-CoA oxidase; ACYL-COA-OXIDASE-RXN.x.metaexp.CPD0-2117_PALMITYL-COA; acyl coenzyme A oxidase; acyl-CoA oxidase (hexadecanoyl-CoA); acyl-CoA:oxygen 2-oxidoreductase; fatty acyl-CoA oxidase; fatty acyl-coenzyme A oxidase): O2 + Palmitoyl-CoA = H2O2 + (2E)-Hexadecenoyl-CoA
- ModelSEED rxn35691 (acyl-CoA oxidase; ACYL-COA-OXIDASE-RXN.c.metaexp.CPD0-2117_PALMITYL-COA; acyl coenzyme A oxidase; acyl-CoA oxidase (hexadecanoyl-CoA); acyl-CoA:oxygen 2-oxidoreductase; fatty acyl-CoA oxidase; fatty acyl-coenzyme A oxidase): O2 + Palmitoyl-CoA = H2O2 + (2E)-Hexadecenoyl-CoA
- VMH ACOAO7p: Palmitoyl-CoA (n-C16:0CoA) + O2 => Hydrogen peroxide + trans-Hexadec-2-enoyl-CoA
